U2AF2: innate immunity interactions
Curated in InnateDB. Organism: Homo sapiens.

AES interacts with U2AF2 (physical association). two hybrid, PMID 25416956
EZH2 interacts with U2AF2 (physical association). anti bait coimmunoprecipitation, epithelial cell, prostate gland, PMID 24457600; affinity chromatography technology, PMID 24457600
RNF2 interacts with U2AF2 (physical association). anti bait coimmunoprecipitation, epithelial cell, prostate gland, PMID 24457600; affinity chromatography technology, PMID 24457600
SMAD3 interacts with U2AF2 (physical association). tandem affinity purification, keratinocyte, keratinocyte cell line, PMID 18729074; affinity chromatography technology, PMID 18729074
SUZ12 interacts with U2AF2 (physical association). anti bait coimmunoprecipitation, epithelial cell, prostate gland, PMID 24457600; affinity chromatography technology, PMID 24457600
U2AF2 interacts with SMAD2 (physical association). tandem affinity purification, keratinocyte, keratinocyte cell line, PMID 18729074; affinity chromatography technology, PMID 18729074